autophagy-related protein 23
KEGG ortholog K17909
Symbol: ATG23

## Pathways
- Autophagy - yeast (map04138)

## Functional classification
- KEGG Orthology (KO) > Brite Hierarchies > Protein families: genetic information processing > Membrane trafficking
- Membrane trafficking > Autophagy > Cytoplasm to vacuolar targeting (CVT) pathway > Other Cvt associated proteins

## Genes in model organisms
- Saccharomyces cerevisiae (budding yeast): ATG23

## Cross-references
- TC: 9.A.15.1

## References
- Tucker KA et al. Atg23 is essential for the cytoplasm to vacuole targeting pathway and efficient autophagy but not pexophagy. J Biol Chem 278:48445-52 (2003) doi:10.1074/jbc.M309238200
